CA2 (Homo sapiens): relations recorded in Comparative Toxicogenomics Database
Gene-to-gene relations here were derived automatically, often by joining two papers through a shared chemical. They need not mean that one gene acts on the other.

CA2 changes the state of BAD [PMID 21708216]; BCL2 [PMID 21708216]; SOD1 [PMID 17826101, 19243126].
CA2 controls consumption of 4-nitrophenyl acetate [PMID 16858005].
CA2 has its expression controlled by FSHB [PMID 18535249]; INS [PMID 28628672]; PPARA [PMID 19710929].
CA2 has its state changed by ALDH2 [PMID 20043646, 25263579]; APP [PMID 17964426, 20043646]; BGN [PMID 20043646, 35234341]; CP [PMID 12572680, 20043646]; OGA; OTUB1 [PMID 20043646, 35234341]; SLC19A3 [PMID 26528626, 30344913]; SLC22A2 [PMID 16006492, 30344913]; SLC22A3 [PMID 17826101, 28597291]; SLC22A8 [PMID 15319347, 15496291, 16006492, 16291876, 30344913]; SLC7A11 [PMID 20043646, 35234341].
CA2 is affected by (R)-adrenaline [PMID 12729923]; 1-chloro-2,4-dinitrobenzene [PMID 17374397]; 17alpha-ethynylestradiol [PMID 18936297]; 17beta-estradiol [PMID 14699072, 17404688, 19619570, 20660070, 23019147]; 1H-1,2,4-triazole [PMID 30368973]; 2,3,7,8-tetrachlorodibenzodioxine [PMID 16984957, 19619570, 20959002, 21215274]; 2,6-Dimethylphenol [PMID 19231207]; 2,6-di-tert-butyl-4-methylphenol [PMID 19231207]; 2,6-di-tert-butylphenol [PMID 19231207]; 3-isobutyl-1-methyl-7H-xanthine [PMID 28628672]; 4,4'-sulfonyldiphenol [PMID 28628672]; 4-(ethoxymethylene)-2-phenyloxazol-5-one [PMID 17374397]; 4-hydroxynon-2-enal; 9-cis-retinoic acid [PMID 16340750]; Anthocyanins [PMID 28445001]; Chalcone analog [PMID 30431690]; Copper [PMID 24690739]; Flavonoids analog [PMID 28445001]; Lactic Acid [PMID 30851411]; Mercury [PMID 18237030]; Methazolamide [PMID 16858005]; N(alpha)-methyl-L-tryptophan [PMID 31054353]; N-phenylthiourea [PMID 30291660]; Resveratrol [PMID 19167446]; Rosiglitazone [PMID 19556978].
CA2 is affected by Sulfates [PMID 15664814]; Thiazolidines analog [PMID 28544359]; Zinc deficiency [PMID 18593933]; acetazolamide [PMID 11430635, 16858005, 19231207, 21851094, 28117934, 29131470 and 10 more]; afimoxifene [PMID 19698761]; aflatoxin B1 [PMID 20106945, 27153756]; all-trans-retinoic acid [PMID 15970678, 16249480]; amide [PMID 28544359]; aristolochic acid A [PMID 33212167]; benzo[a]pyrene [PMID 20106945, 32717239]; beta-naphthoflavone [PMID 32858204]; bis(2-chloroethyl) sulfide [PMID 25102026]; bisphenol A [PMID 18180321, 19371625, 22576693, 23019147, 28628672]; bisphenol F [PMID 28628672]; brinzolamide; bromate salt [PMID 15664814]; butanal [PMID 26079696]; butylated hydroxyanisole [PMID 19231207]; calcitriol [PMID 16002434, 26485663]; carbonates [PMID 15664814]; celecoxib [PMID 16858005]; chloric acid [PMID 15664814]; cobalt atom [PMID 18237030]; copper(II) sulfate [PMID 19549813]; coumarin [PMID 22077347].
CA2 is affected by coumestrol [PMID 19167446]; crown compound [PMID 29457667]; crown ether [PMID 29327806]; cyclophosphamide [PMID 17403535]; cyclosporin A [PMID 20106945]; dexamethasone [PMID 25047013, 28628672]; diclofenamide; diethylstilbestrol [PMID 19371625, 37077353]; disulfiram [PMID 24690739]; diuron [PMID 35967413]; dorzolamide hydrochloride; enalapril [PMID 28126276]; enzyme inhibitor [PMID 23301498]; ethoxzolamide; famotidine; furosemide [PMID 16858005]; genistein [PMID 19371625, 23019147, 26865667]; guaiacol [PMID 19231207]; hydrazinecarbothioamide [PMID 29131470]; indometacin [PMID 11430635, 28628672]; ivermectin [PMID 32959892]; lead(0) [PMID 18237030, 28903495]; malvidin 3-O-beta-D-glucoside [PMID 28445001]; malvin [PMID 28445001]; medroxyprogesterone acetate [PMID 18497975].
CA2 is affected by merbromin [PMID 16858005]; methylamines [PMID 29457667]; methylisothiazolinone [PMID 31629900]; molybdate [PMID 15664814]; nickel atom [PMID 25583101]; nickel sulfate [PMID 16780908, 17374397]; nitric acid [PMID 15664814]; oryzalin; pelargonidin 3-O-beta-D-glucoside [PMID 28445001]; perchlorate [PMID 15664814]; phenylephrine [PMID 28800181]; pirinixic acid [PMID 19710929]; progesterone [PMID 17404688, 18037150, 18497975, 20660070]; prontosil; propofol [PMID 19231207]; pyrimidines [PMID 29283199, 30291660]; quercetin [PMID 21632981]; ribonucleotide; silicon dioxide [PMID 23806026, 25895662]; silychristin [PMID 28445001]; sodium arsenite [PMID 34032870]; sodium dodecyl sulfate [PMID 31734321]; sodium fluoride [PMID 21708216]; sodium silicate [PMID 15664814]; sulfamic acid [PMID 15664814].
CA2 is affected by sulfonamide [PMID 29975450]; sulpiride; sunitinib [PMID 31533062]; synephrine [PMID 28800181]; temozolomide [PMID 31758290]; testosterone [PMID 18535249]; thiophenes [PMID 30537031]; thiourea [PMID 28117934]; tioxolone [PMID 16858005]; titanium dioxide [PMID 30910687]; topiramate [PMID 17504132, 21314129]; triazoles [PMID 29131470]; tungstate [PMID 15664814]; tunicamycin [PMID 29453283]; valdecoxib; valproic acid [PMID 23179753, 25979313, 27188386, 28001369, 29154799]; vanillin [PMID 19231207]; voriconazole [PMID 31478295]; zearalenone [PMID 19371625]; zonisamide.
CA2 is in a complex with BAD.